Dextroamphetamine
Mus musculus, Comparative Toxicogenomics Database, MeSH D003913

Dextroamphetamine results in increased expression of mRNA:
- Bub1, Ccnc, Ccnk, Cdh2, Csf1, Dcc, Ezr, Fgf10, Fgf15, Fgf6, Fgf8, Fos, Fosl2, Gdf1, Gsta2, Hivep3, Hspa8, Hsph1, Il10, Inhba, Jpt1, Jun, Junb, Maob, Ocln, Stip1, Tgfbr2 (PMID 12205029)
- Adcy9, Amfr, Btg1, Ccnd3, Cebpb, Cebpd, Crem, Cyp3a11, Dnajc2, Eprs1, F11, Fosb, Foxg1, Hnrnph3, Hspb1, Hspb2, Ifrd1, Il6, Kpna2, Nampt, Pax8, Ptgs2, Serpinh1, Tsc22d1, Xlr3a (PMID 12558987)
- Dio2, Homer1, Hspa1a, Hspa1b, Insl5, Npas4, Nr4a1, Ppp1r3c (PMID 19194377)
- Bdnf, Drd3, Ntrk2, Th (PMID 18681898)
- Pdyn, Tac1 (PMID 11566502)
- Nos1 (PMID 11585554)
- Nts (PMID 11120399)

Dextroamphetamine results in decreased expression of mRNA:
- Actb, Atp13a2, Atp1a2, Atp2a2, Cd34, Ctsd, Dbp, Ddx19b, Dusp7, Eef2, Fgfr1, Gh, Hcls1, Hes5, Mars2, Mnat1, Prl, Scg2, Sirt2, Snca, Stard7, Syt5, Top3b, Tubb3 (PMID 12558987)
- Adora2b, Atf1, Bmp4, Cyp2f2, Cyp8b1, Fap, Mybl1, Ptpn21, Stat4, Tln1, Tnfaip3 (PMID 12205029)
- Nos1 (PMID 11585554)

Dextroamphetamine affects the expression of mRNA:
- Agt, Camk2d, Ddit3, Hsp90aa1, Jun, Rock2 (PMID 12558987)
- Ccnt1, Dsg3, Myom1, Rdx (PMID 12205029)

Dextroamphetamine results in increased expression of protein:
- Gfap (PMID 15337264)
- Hspb2 (PMID 12558987)
- Ido1 (PMID 31760073)

Dextroamphetamine results in increased phosphorylation of protein:
- Mapk1, Mapk3 (PMID 17596442)

Dextroamphetamine affects the expression of protein:
- Fos (PMID 19194377)

Dextroamphetamine results in increased activity of protein:
- Slc6a3 (PMID 12716422)

Dextroamphetamine results in decreased activity of protein:
- Sod2 (PMID 31760073)

Interactions in context:
- SOD1 inhibits the reaction [Dextroamphetamine results in decreased expression of ADORA2B mRNA] (PMID 12205029)
- ADRA1B gene results in increased susceptibility to Dextroamphetamine (PMID 14556232)
- SOD1 inhibits the reaction [Dextroamphetamine results in decreased expression of ATF1 mRNA] (PMID 12205029)
- SOD1 inhibits the reaction [Dextroamphetamine results in decreased expression of BMP4 mRNA] (PMID 12205029)
- SOD1 inhibits the reaction [Dextroamphetamine results in increased expression of BUB1 mRNA] (PMID 12205029)
- SOD1 inhibits the reaction [Dextroamphetamine results in increased expression of CCNC mRNA] (PMID 12205029)
- SOD1 affects the reaction [Dextroamphetamine results in increased expression of CCNK mRNA] (PMID 12205029)
- SOD1 affects the reaction [Dextroamphetamine affects the expression of CCNT1 mRNA] (PMID 12205029)
- SOD1 inhibits the reaction [Dextroamphetamine results in increased expression of CDH2 mRNA] (PMID 12205029)
- CNR1 mutant form inhibits the reaction [Dextroamphetamine results in increased phosphorylation of MAPK1 protein] (PMID 17596442)
- CNR1 mutant form inhibits the reaction [Dextroamphetamine results in increased phosphorylation of MAPK3 protein] (PMID 17596442)
- CNR1 mutant form results in decreased susceptibility to Dextroamphetamine (PMID 17596442)
- SOD1 inhibits the reaction [Dextroamphetamine results in increased expression of CSF1 mRNA] (PMID 12205029)
- SOD1 inhibits the reaction [Dextroamphetamine results in decreased expression of CYP2F2 mRNA] (PMID 12205029)
- SOD1 inhibits the reaction [Dextroamphetamine results in decreased expression of CYP8B1 mRNA] (PMID 12205029)
- SOD1 inhibits the reaction [Dextroamphetamine results in increased expression of DCC mRNA] (PMID 12205029)
- SOD1 affects the reaction [Dextroamphetamine affects the expression of DSG3 mRNA] (PMID 12205029)
- SOD1 inhibits the reaction [Dextroamphetamine results in increased expression of EZR mRNA] (PMID 12205029)
- SOD1 inhibits the reaction [Dextroamphetamine results in decreased expression of FAP mRNA] (PMID 12205029)
- SOD1 inhibits the reaction [Dextroamphetamine results in increased expression of FGF10 mRNA] (PMID 12205029)
- SOD1 inhibits the reaction [Dextroamphetamine results in increased expression of FGF15 mRNA] (PMID 12205029)
- SOD1 inhibits the reaction [Dextroamphetamine results in increased expression of FGF6 mRNA] (PMID 12205029)
- SOD1 inhibits the reaction [Dextroamphetamine results in increased expression of FGF8 mRNA] (PMID 12205029)
- SOD1 inhibits the reaction [Dextroamphetamine results in increased expression of FOS mRNA] (PMID 12205029)
- SOD1 inhibits the reaction [Dextroamphetamine results in increased expression of FOSL2 mRNA] (PMID 12205029)
- SOD1 inhibits the reaction [Dextroamphetamine results in increased expression of GDF1 mRNA] (PMID 12205029)
- GNAL protein results in increased susceptibility to Dextroamphetamine (PMID 11404425)
- GRM1 protein affects the reaction [Dextroamphetamine results in increased expression of PDYN mRNA] (PMID 11566502)
- GRM1 protein affects the susceptibility to Dextroamphetamine (PMID 11566502)
- SOD1 inhibits the reaction [Dextroamphetamine results in increased expression of GSTA2 mRNA] (PMID 12205029)
- SOD1 inhibits the reaction [Dextroamphetamine results in increased expression of HIVEP3 mRNA] (PMID 12205029)
- SOD1 inhibits the reaction [Dextroamphetamine results in increased expression of HSPA8 mRNA] (PMID 12205029)
- SOD1 inhibits the reaction [Dextroamphetamine results in increased expression of HSPH1 mRNA] (PMID 12205029)
- IDO1 protein affects the reaction [Dextroamphetamine results in decreased activity of SOD2 protein] (PMID 31760073)
- [Lithium Chloride results in increased abundance of Lithium] inhibits the reaction [Dextroamphetamine results in increased expression of IDO1 protein] (PMID 31760073)
- Valproic Acid inhibits the reaction [Dextroamphetamine results in increased expression of IDO1 protein] (PMID 31760073)
- SOD1 inhibits the reaction [Dextroamphetamine results in increased expression of IL10 mRNA] (PMID 12205029)
- SOD1 inhibits the reaction [Dextroamphetamine results in increased expression of INHBA mRNA] (PMID 12205029)
- SOD1 inhibits the reaction [Dextroamphetamine results in increased expression of JPT1 mRNA] (PMID 12205029)
- SOD1 inhibits the reaction [Dextroamphetamine results in increased expression of JUN mRNA] (PMID 12205029)
- SOD1 inhibits the reaction [Dextroamphetamine results in increased expression of JUNB mRNA] (PMID 12205029)
- SOD1 inhibits the reaction [Dextroamphetamine results in increased expression of MAOB mRNA] (PMID 12205029)
- SOD1 inhibits the reaction [Dextroamphetamine results in decreased expression of MYBL1 mRNA] (PMID 12205029)
- SOD1 affects the reaction [Dextroamphetamine affects the expression of MYOM1 mRNA] (PMID 12205029)
- NR3C1 protein affects the susceptibility to Dextroamphetamine (PMID 11256444)
- SOD1 inhibits the reaction [Dextroamphetamine results in increased expression of OCLN mRNA] (PMID 12205029)
- SOD1 inhibits the reaction [Dextroamphetamine results in decreased expression of PTPN21 mRNA] (PMID 12205029)
- SOD1 affects the reaction [Dextroamphetamine affects the expression of RDX mRNA] (PMID 12205029)
- SLC18A2 protein affects the susceptibility to Dextroamphetamine (PMID 12716422)
- 1-(2 (diphenylmethoxy)ethyl)-4-(3-phenylpropyl)piperazine inhibits the reaction [Dextroamphetamine results in increased activity of SLC6A3 protein] (PMID 12716422)
- SLC6A3 protein affects the susceptibility to Dextroamphetamine (PMID 11797063)
- SOD1 inhibits the reaction [Dextroamphetamine results in decreased expression of STAT4 mRNA] (PMID 12205029)
- SOD1 inhibits the reaction [Dextroamphetamine results in decreased expression of TLN1 mRNA] (PMID 12205029)
- SOD1 inhibits the reaction [Dextroamphetamine results in decreased expression of TNFAIP3 mRNA] (PMID 12205029)
- SOD1 inhibits the reaction [Dextroamphetamine results in increased expression of STIP1 mRNA] (PMID 12205029)
- SOD1 inhibits the reaction [Dextroamphetamine results in increased expression of TGFBR2 mRNA] (PMID 12205029)
- [Lithium Chloride results in increased abundance of Lithium] inhibits the reaction [Dextroamphetamine results in decreased activity of SOD2 protein] (PMID 31760073)
- Valproic Acid inhibits the reaction [Dextroamphetamine results in decreased activity of SOD2 protein] (PMID 31760073)
- TAAR1 protein results in increased uptake of Dextroamphetamine (PMID 30776375)

Effects on cell and tissue processes:
- Dextroamphetamine results in increased calcium import into the mitochondrion, in Prefrontal Cortex, Mitochondria (PMID 31760073)
- IDO1 protein affects the reaction [Dextroamphetamine results in increased calcium import into the mitochondrion], in Prefrontal Cortex, Mitochondria (PMID 31760073)
- [Lithium Chloride results in increased abundance of Lithium] inhibits the reaction [Dextroamphetamine results in increased calcium import into the mitochondrion], in Prefrontal Cortex, Mitochondria (PMID 31760073)
- Valproic Acid inhibits the reaction [Dextroamphetamine results in increased calcium import into the mitochondrion], in Prefrontal Cortex, Mitochondria (PMID 31760073)
- Dextroamphetamine results in decreased glutathione peroxidase activity, in Prefrontal Cortex, Mitochondria (PMID 31760073)
- Dextroamphetamine results in decreased glutathione peroxidase activity, in Prefrontal Cortex, Cytosol (PMID 31760073)
- IDO1 protein affects the reaction [Dextroamphetamine results in decreased glutathione peroxidase activity], in Prefrontal Cortex, Mitochondria (PMID 31760073)
- IDO1 protein affects the reaction [Dextroamphetamine results in decreased glutathione peroxidase activity], in Prefrontal Cortex, Cytosol (PMID 31760073)
- [Lithium Chloride results in increased abundance of Lithium] inhibits the reaction [Dextroamphetamine results in decreased glutathione peroxidase activity], in Prefrontal Cortex, Mitochondria (PMID 31760073)
- [Lithium Chloride results in increased abundance of Lithium] inhibits the reaction [Dextroamphetamine results in decreased glutathione peroxidase activity], in Prefrontal Cortex, Cytosol (PMID 31760073)
- Valproic Acid inhibits the reaction [Dextroamphetamine results in decreased glutathione peroxidase activity], in Prefrontal Cortex, Mitochondria (PMID 31760073)
- Valproic Acid inhibits the reaction [Dextroamphetamine results in decreased glutathione peroxidase activity], in Prefrontal Cortex, Cytosol (PMID 31760073)
- Dextroamphetamine results in increased lipid catabolic process, in Prefrontal Cortex, Mitochondria (PMID 31760073)
- Dextroamphetamine results in increased lipid catabolic process, in Prefrontal Cortex, Cytosol (PMID 31760073)
- [Dextroamphetamine results in increased lipid catabolic process] which results in increased abundance of 4-hydroxy-2-nonenal, in Prefrontal Cortex, Mitochondria (PMID 31760073)
- [Dextroamphetamine results in increased lipid catabolic process] which results in increased abundance of 4-hydroxy-2-nonenal, in Prefrontal Cortex, Cytosol (PMID 31760073)
- IDO1 protein affects the reaction [[Dextroamphetamine results in increased lipid catabolic process] which results in increased abundance of 4-hydroxy-2-nonenal], in Prefrontal Cortex, Mitochondria (PMID 31760073)
- IDO1 protein affects the reaction [[Dextroamphetamine results in increased lipid catabolic process] which results in increased abundance of 4-hydroxy-2-nonenal], in Prefrontal Cortex, Cytosol (PMID 31760073)
- [Lithium Chloride results in increased abundance of Lithium] inhibits the reaction [[Dextroamphetamine results in increased lipid catabolic process] which results in increased abundance of 4-hydroxy-2-nonenal], in Prefrontal Cortex, Mitochondria (PMID 31760073)
- [Lithium Chloride results in increased abundance of Lithium] inhibits the reaction [[Dextroamphetamine results in increased lipid catabolic process] which results in increased abundance of 4-hydroxy-2-nonenal], in Prefrontal Cortex, Cytosol (PMID 31760073)
- Valproic Acid inhibits the reaction [[Dextroamphetamine results in increased lipid catabolic process] which results in increased abundance of 4-hydroxy-2-nonenal], in Prefrontal Cortex, Mitochondria (PMID 31760073)
- Valproic Acid inhibits the reaction [[Dextroamphetamine results in increased lipid catabolic process] which results in increased abundance of 4-hydroxy-2-nonenal], in Prefrontal Cortex, Cytosol (PMID 31760073)
- Dextroamphetamine results in increased locomotion involved in locomotory behavior (PMID 31760073)
- IDO1 protein affects the reaction [Dextroamphetamine results in increased locomotion involved in locomotory behavior] (PMID 31760073)
- [Lithium Chloride results in increased abundance of Lithium] inhibits the reaction [Dextroamphetamine results in increased locomotion involved in locomotory behavior] (PMID 31760073)
- Valproic Acid inhibits the reaction [Dextroamphetamine results in increased locomotion involved in locomotory behavior] (PMID 31760073)
- Dextroamphetamine results in decreased NADH dehydrogenase (ubiquinone) activity, in Prefrontal Cortex, Mitochondria (PMID 31760073)
- IDO1 protein affects the reaction [Dextroamphetamine results in decreased NADH dehydrogenase (ubiquinone) activity], in Prefrontal Cortex, Mitochondria (PMID 31760073)
- [Lithium Chloride results in increased abundance of Lithium] inhibits the reaction [Dextroamphetamine results in decreased NADH dehydrogenase (ubiquinone) activity], in Prefrontal Cortex, Mitochondria (PMID 31760073)
- Valproic Acid inhibits the reaction [Dextroamphetamine results in decreased NADH dehydrogenase (ubiquinone) activity], in Prefrontal Cortex, Mitochondria (PMID 31760073)
- Dextroamphetamine results in increased protein oxidation, in Prefrontal Cortex, Mitochondria (PMID 31760073)
- Dextroamphetamine results in increased protein oxidation, in Prefrontal Cortex, Cytosol (PMID 31760073)
- IDO1 protein affects the reaction [Dextroamphetamine results in increased protein oxidation], in Prefrontal Cortex, Mitochondria (PMID 31760073)
- IDO1 protein affects the reaction [Dextroamphetamine results in increased protein oxidation], in Prefrontal Cortex, Cytosol (PMID 31760073)
- [Lithium Chloride results in increased abundance of Lithium] inhibits the reaction [Dextroamphetamine results in increased protein oxidation], in Prefrontal Cortex, Mitochondria (PMID 31760073)
- [Lithium Chloride results in increased abundance of Lithium] inhibits the reaction [Dextroamphetamine results in increased protein oxidation], in Prefrontal Cortex, Cytosol (PMID 31760073)
- Valproic Acid inhibits the reaction [Dextroamphetamine results in increased protein oxidation], in Prefrontal Cortex, Mitochondria (PMID 31760073)
- Valproic Acid inhibits the reaction [Dextroamphetamine results in increased protein oxidation], in Prefrontal Cortex, Cytosol (PMID 31760073)
- Dextroamphetamine results in increased reactive oxygen species biosynthetic process, in Prefrontal Cortex, Mitochondria (PMID 31760073)
- Dextroamphetamine results in increased reactive oxygen species biosynthetic process, in Prefrontal Cortex, Cytosol (PMID 31760073)
- [Dextroamphetamine results in increased reactive oxygen species biosynthetic process] which results in increased abundance of Reactive Oxygen Species, in Prefrontal Cortex, Mitochondria (PMID 31760073)
- [Dextroamphetamine results in increased reactive oxygen species biosynthetic process] which results in increased abundance of Reactive Oxygen Species, in Prefrontal Cortex, Cytosol (PMID 31760073)
- IDO1 protein affects the reaction [[Dextroamphetamine results in increased reactive oxygen species biosynthetic process] which results in increased abundance of Reactive Oxygen Species], in Prefrontal Cortex, Mitochondria (PMID 31760073)
- IDO1 protein affects the reaction [[Dextroamphetamine results in increased reactive oxygen species biosynthetic process] which results in increased abundance of Reactive Oxygen Species], in Prefrontal Cortex, Cytosol (PMID 31760073)
- [Lithium Chloride results in increased abundance of Lithium] inhibits the reaction [[Dextroamphetamine results in increased reactive oxygen species biosynthetic process] which results in increased abundance of Reactive Oxygen Species], in Prefrontal Cortex, Mitochondria (PMID 31760073)
- [Lithium Chloride results in increased abundance of Lithium] inhibits the reaction [[Dextroamphetamine results in increased reactive oxygen species biosynthetic process] which results in increased abundance of Reactive Oxygen Species], in Prefrontal Cortex, Cytosol (PMID 31760073)
- Valproic Acid inhibits the reaction [[Dextroamphetamine results in increased reactive oxygen species biosynthetic process] which results in increased abundance of Reactive Oxygen Species], in Prefrontal Cortex, Mitochondria (PMID 31760073)
- Valproic Acid inhibits the reaction [[Dextroamphetamine results in increased reactive oxygen species biosynthetic process] which results in increased abundance of Reactive Oxygen Species], in Prefrontal Cortex, Cytosol (PMID 31760073)
- Dextroamphetamine affects regulation of mitochondrial membrane potential, in Prefrontal Cortex, Mitochondria (PMID 31760073)
- IDO1 protein affects the reaction [Dextroamphetamine affects regulation of mitochondrial membrane potential], in Prefrontal Cortex, Mitochondria (PMID 31760073)
- [Lithium Chloride results in increased abundance of Lithium] inhibits the reaction [Dextroamphetamine affects regulation of mitochondrial membrane potential], in Prefrontal Cortex, Mitochondria (PMID 31760073)
- Valproic Acid inhibits the reaction [Dextroamphetamine affects regulation of mitochondrial membrane potential], in Prefrontal Cortex, Mitochondria (PMID 31760073)
- Dextroamphetamine results in decreased succinate dehydrogenase (ubiquinone) activity, in Prefrontal Cortex, Mitochondria (PMID 31760073)
- IDO1 protein affects the reaction [Dextroamphetamine results in decreased succinate dehydrogenase (ubiquinone) activity], in Prefrontal Cortex, Mitochondria (PMID 31760073)
- [Lithium Chloride results in increased abundance of Lithium] inhibits the reaction [Dextroamphetamine results in decreased succinate dehydrogenase (ubiquinone) activity], in Prefrontal Cortex, Mitochondria (PMID 31760073)
- Valproic Acid inhibits the reaction [Dextroamphetamine results in decreased succinate dehydrogenase (ubiquinone) activity], in Prefrontal Cortex, Mitochondria (PMID 31760073)
